# premnaspirodiene oxygenase
KEGG ortholog K15472
Symbol: CYP71D55
EC: 1.14.14.151

[Reactions catalysed]
Vetispiradiene + [Reduced NADPH---hemoprotein reductase] + Oxygen <=> Solavetivol + [Oxidized NADPH---hemoprotein reductase] + H2O (R09576)
Solavetivol + [Reduced NADPH---hemoprotein reductase] + Oxygen <=> Solavetivone + [Oxidized NADPH---hemoprotein reductase] + 2 H2O (R09577)
Vetispiradiene + 2 [Reduced NADPH---hemoprotein reductase] + 2 Oxygen <=> Solavetivone + 2 [Oxidized NADPH---hemoprotein reductase] + 3 H2O (R10073)

[Pathways]
Sesquiterpenoid and triterpenoid biosynthesis (map00909)
Biosynthesis of secondary metabolites (map01110)

[Functional classification]
KEGG Orthology (KO) > Brite Hierarchies > Protein families: metabolism > Cytochrome P450
Enzymes > 1. Oxidoreductases > 1.14  Acting on paired donors, with incorporation or reduction of molecular oxygen > 1.14.14  With reduced flavin or flavoprotein as one donor, and incorporation of one atom of oxygen into the other donor > 1.14.14.151  premnaspirodiene oxygenase
Cytochrome P450 > Cytochrome P450, plant type > CYP71 family

[References]
Takahashi S et al. Functional characterization of premnaspirodiene oxygenase, a cytochrome P450 catalyzing regio- and stereo-specific hydroxylations of diverse sesquiterpene substrates. J Biol Chem 282:31744-54 (2007) doi:10.1074/jbc.M703378200
